A KEGG ortholog group

Functional classification
KEGG Orthology (KO) > Not Included in Pathway or Brite > Unclassified: metabolism > Enzymes with EC numbers

Name of this ortholog: HPr kinase/phosphorylase
KEGG ortholog K06023
Symbol: hprK, ptsK
EC: 2.7.11.-, 2.7.4.-

Genes in model organisms
Bacillus subtilis subsp. subtilis 168: hprK

Cross-references
COG: COG1493

References
Kravanja M et al. The hprK gene of Enterococcus faecalis encodes a novel bifunctional enzyme: the HPr kinase/phosphatase. Mol Microbiol 31:59-66 (1999) PMID:9987110
